Targeted therapy in pediatric central nervous system tumors: a review from the National Pediatric Cancer Foundation
Targeted therapy in pediatric central nervous system tumors: a review from the National Pediatric Cancer Foundation. Benjamin I. Siegel, et al. Front Oncol. 2025;15(NA). PMC11906681, F3

Schematic representation of the hedgehog/GLI signaling pathway showing targets for therapeutic intervention

Text mining of the figure suggests these Homo sapiens genes: IGF1, IGF1R, TSC1, TBC1D7, RHEB, TSC2, MTOR
